undecanoyl-CoA + FAD + H(+) = trans-2-undecenoyl-CoA + FADH2
Rhea reaction RHEA:40855

Participants:
- undecanoyl-CoA [undecanoyl-CoA(4−)]: CHEBI:77547; formula C32H52N7O17P3S, charge -4; SMILES CCCCCCCCCCC(=O)SCCNC(=O)CCNC(=O)[C@H](O)C(C)(C)COP(=O)([O-])OP(=O)([O-])OC[C@H]1O[C@@H](n2cnc3c(N)ncnc32)[C@H](O)[C@@H]1OP(=O)([O-])[O-]
- FAD [FAD(3−)]: CHEBI:57692; formula C27H30N9O15P2, charge -3; SMILES Cc1cc2nc3c(=O)[n-]c(=O)nc-3n(C[C@H](O)[C@H](O)[C@H](O)COP(=O)([O-])OP(=O)([O-])OC[C@H]3O[C@@H](n4cnc5c(N)ncnc54)[C@H](O)[C@@H]3O)c2cc1C
- H(+) [hydron]: CHEBI:15378; formula H, charge 1; SMILES [H+]
- trans-2-undecenoyl-CoA [trans-2-undecenoyl-CoA(4−)]: CHEBI:77548; formula C32H50N7O17P3S, charge -4; SMILES CCCCCCCC/C=C/C(=O)SCCNC(=O)CCNC(=O)[C@H](O)C(C)(C)COP(=O)([O-])OP(=O)([O-])OC[C@H]1O[C@@H](n2cnc3c(N)ncnc32)[C@H](O)[C@@H]1OP(=O)([O-])[O-]
- FADH2 [FADH2(2−)]: CHEBI:58307; formula C27H33N9O15P2, charge -2; SMILES Cc1cc2c(cc1C)N(C[C@H](O)[C@H](O)[C@H](O)COP(=O)([O-])OP(=O)([O-])OC[C@H]1O[C@@H](n3cnc4c(N)ncnc43)[C@H](O)[C@@H]1O)c1[nH]c(=O)[nH]c(=O)c1N2
Reaction SMILES (left to right): CCCCCCCCCCC(=O)SCCNC(=O)CCNC(=O)[C@H](O)C(C)(C)COP(=O)([O-])OP(=O)([O-])OC[C@H]1O[C@@H](N2C=NC3=C(N)N=CN=C32)[C@H](O)[C@@H]1OP(=O)([O-])[O-].CC1=CC2=C(C=C1C)N(C[C@H](O)[C@H](O)[C@H](O)COP(=O)([O-])OP(=O)([O-])OC[C@H]1O[C@@H](N3C=NC4=C3N=CN=C4N)[C@H](O)[C@@H]1O)C1=NC(=O)[N-]C(=O)C1=N2.[H+]>>CCCCCCCC/C=C/C(=O)SCCNC(=O)CCNC(=O)[C@H](O)C(C)(C)COP(=O)([O-])OP(=O)([O-])OC[C@H]1O[C@@H](N2C=NC3=C(N)N=CN=C32)[C@H](O)[C@@H]1OP(=O)([O-])[O-].CC1=CC2=C(C=C1C)N(C[C@H](O)[C@H](O)[C@H](O)COP(=O)([O-])OP(=O)([O-])OC[C@H]1O[C@@H](N3C=NC4=C3N=CN=C4N)[C@H](O)[C@@H]1O)C1=C(N2)C(=O)NC(=O)N1
Status: approved, chemically balanced.

Literature: PMID:16020546
